# SLM2, Slm2p (Saccharomyces cerevisiae S288c)

Lipid-related gene in the LIPID MAPS Proteome Database (LMP007244). Gene ID 855680. UniProt P53955.

Synonyms: LIT1
Alternate names: Slm2p
Function: Together with SLM1, effector of the TORC2- and calcineurin-signaling pathways. Phosphorylated and activated by TORC2 under favorable growth conditions. Mediates actin polarization via inhibition of calcineurin-dependent transcription. Upon nutrient limitation or environmental stress, gets dephosphorylated by calcineurin, inhibiting interaction with TORC2, thereby antagonizing TORC2 signaling and mediating calcineurin-dependent actin depolarization. Also functions in heat-induced, calcineurin-mediated uracil permease (FUR4) endocytosis. {ECO:0000269 PubMed:15372071, ECO:0000269 PubMed:15689497, ECO:0000269 PubMed:16738335}.
Similarity: Contains 1 PH domain. {ECO:0000255 PROSITE- ProRule:PRU00145}.
Subcellular Location: Cell membrane {ECO:0000269 PubMed:15023338, ECO:0000269 PubMed:15372071, ECO:0000269 PubMed:15689497}; Peripheral membrane protein {ECO:0000269 PubMed:15023338, ECO:0000269 PubMed:15372071, ECO:0000269 PubMed:15689497}; Cytoplasmic side {ECO:0000269 PubMed:15023338, ECO:0000269 PubMed:15372071, ECO:0000269 PubMed:15689497}.
Subunit: Heterodimer of SLM1-SLM2. Binds phosphatidylinositol 4,5- bisphosphate, which is required for function. Interacts with the TORC2 subunits AVO2, BIT61 and TOR2. Interacts with the calcineurin catalytic subunits CNA1 and CNA2. {ECO:0000269 PubMed:15372071, ECO:0000269 PubMed:15689497, ECO:0000269 PubMed:16738335}.
GO function: phosphatidylinositol binding (TAS)
GO process: actin cytoskeleton organization (IGI); actin filament bundle assembly (IGI); eisosome assembly (IGI); endosomal transport (IGI); establishment or maintenance of actin cytoskeleton polarity (IPI); regulation of cell growth (IGI); TOR signaling (IPI)
GO component: plasma membrane (IDA); TORC2 complex (IPI)
Domains: Pleckstrin homology domain; Pleckstrin homology-like domain